Nitrobenzene degradation: steps and enzymes across species

Class: Xenobiotic degradation. Curated in 2 organisms.

Members:
- 2-aminomuconate deaminase (EC 3.5.99.5), 1 protein: (2Z,4E)-2-aminomuconate + H2O = (3E)-2-oxohex-3-enedioate + NH4(+)
- Nitrobenzene nitroreductase (EC 1.7.1.16), 1 protein: N-phenylhydroxylamine + 2 NADP(+) + H2O = nitrobenzene + 2 NADPH + 2 H(+)
- Chloronitrobenzene nitroreductase (EC 1.7.1.16), 1 protein: N-phenylhydroxylamine + 2 NADP(+) + H2O = nitrobenzene + 2 NADPH + 2 H(+)
- 2-aminophenol 1,6-dioxygenase subunit alpha, 1 protein
- 2-aminophenol 1,6-dioxygenase subunit beta (EC 1.13.11.74, 1.13.11.76), 1 protein: 2-aminophenol + O2 = 2-aminomuconate 6-semialdehyde; 2-amino-5-chlorophenol + O2 = 2-amino-5-chloromuconate 6-semialdehyde
- 2-amino-5-chloromuconic acid deaminase (EC 3.5.99.5), 1 protein: (2Z,4E)-2-aminomuconate + H2O = (3E)-2-oxohex-3-enedioate + NH4(+)
- 2-amino-5-chloromuconate deaminase (EC 3.5.99.11), 1 protein: (2Z,4E)-2-aminomuconate + H2O = (2Z,4E)-2-hydroxyhexa-2,4-dienedioate + NH4(+)
